Automatic matches of the figure's words to Homo sapiens gene names (unchecked): IL6, BMP6, HJV, HFE, SMAD5, SMAD1
Automatic matches of the figure's words to Mus musculus gene names (unchecked): Il6, Bmp6, Hjv, Hfe, Mt2, Jak1, Jak2, Smad5, Smad1, Stat3, Smad4

Caption: Intracellular signaling pathways for hepcidin expression. (A) Iron status stimulates hepcidin expression through BMP6 and Holo-Tf. This signaling involves BMP receptor, HJV (BMPco-receptor), TMPRSS6 (MT2, a negative regulator), Neogenin, TfR2, and HFE (sensors of Holo-Tf saturation). Intracellularly this multiprotein complex triggers the activation of SMAD1/5/8 and SMAD4 components and possibly ERK1/2. (B) The inflammatory status triggers the hepcidin expression through IL6/STAT3 pathway and ActivinB that activates SMAD1/5/8 pathway.
Paper: Hepcidin antagonists for potential treatments of disorders with hepcidin excess. Maura Poli, et al. Front Pharmacol. 2014;5:86. PMC4009444, F2
Pathway figure: Intracellular signaling pathways for hepcidin expression
